A human signalling or metabolic network element (an asterisk marks a variant)

[Definition]
TBK1 -> (SQSTM1,OPTN,NDP52,TAX1BP1,NBR1) == LC3-II

[Steps]
Step 1: TBK1 activates (SQSTM1,OPTN,NDP52,TAX1BP1,NBR1) (SQSTM1, OPTN, CALCOCO2, TAX1BP1, NBR1).
Step 2: (SQSTM1,OPTN,NDP52,TAX1BP1,NBR1) forms a complex with LC3-II ((MAP1LC3A, MAP1LC3B, MAP1LC3B2, MAP1LC3C)+Phosphatidylethanolamine).

[Metabolites]
Phosphatidylethanolamine (C00350)

[Genes]
TBK1; TANK binding kinase 1 (GeneID 29110)
SQSTM1; sequestosome 1 (GeneID 8878)
OPTN; optineurin (GeneID 10133)
CALCOCO2; calcium binding and coiled-coil domain 2 (GeneID 10241)
TAX1BP1; Tax1 binding protein 1 (GeneID 8887)
NBR1; NBR1 autophagy cargo receptor (GeneID 4077)
MAP1LC3A; microtubule associated protein 1 light chain 3 alpha (GeneID 84557)
MAP1LC3B; microtubule associated protein 1 light chain 3 beta (GeneID 81631)
MAP1LC3B2; microtubule associated protein 1 light chain 3 beta 2 (GeneID 643246)
MAP1LC3C; microtubule associated protein 1 light chain 3 gamma (GeneID 440738)

This network is TBK1-mediated autophagosome formation.
KEGG network element N01140, Homo sapiens
Type: Reference

[Network maps]
Mitophagy (nt06536)
Amyotrophic lateral sclerosis (nt06464)
Pathways of neurodegeneration (nt06466)

[Pathways]
Mitophagy - animal (hsa04137)

[References]
Herhaus L and Dikic I. Expanding the ubiquitin code through post-translational modification. EMBO Rep 16:1071-83 (2015) doi:10.15252/embr.201540891
Kiriyama Y and Nochi H. The Function of Autophagy in Neurodegenerative Diseases. Int J Mol Sci 16:26797-812 (2015) doi:10.3390/ijms161125990
Richter B et al. Phosphorylation of OPTN by TBK1 enhances its binding to Ub chains and promotes selective autophagy of damaged mitochondria. Proc Natl Acad Sci U S A 113:4039-44 (2016) doi:10.1073/pnas.1523926113
Matsumoto G et al. TBK1 controls autophagosomal engulfment of polyubiquitinated mitochondria through p62/SQSTM1 phosphorylation. Hum Mol Genet 24:4429-42 (2015) doi:10.1093/hmg/ddv179
